Text mining of the figure suggests these Homo sapiens genes: ACTC1, ACTG2, CXCL12, ACTG1, ACTA2, ACTB, TNFSF14, ARHGEF11, SLC2A4RG, ACTA1, RHOA

Caption: (A) The binding of CXCL12 to its cognate receptor, CXCR4 initiates the activation of Gα13 and its dissociation from Gβγ subunits. Gα13 directly activates the DBl family RhoGEF, PDZ-RhoGEF (PRG), which subsequently activates the small GTPase, RhoA. The downstream target of RhoA, Rho-associated protein kinase (ROCK), phosphorylates myosin light chain (MLC) leading to directional cell migration, the formation of invasive protrusions including membrane ruffling, and increased adhesion to the extracellular matrix. Integrin signaling through an alternate pathway can modulate RhoA activity through activation of focal adhesion kinase 1 (FAK1) which activates RhoA through Ras protein-specific guanine nucleotide-releasing factor 1 (RASGRF1). (B) Agonist-induced heterodimerization of CXCR4 and CB2 inhibits Gα13 activation and dissociation from Gβγ subunits. As a result, PRG ineffectively activates RhoA, which in turn, fails to mediate phosphorylation of myosin light chain leading to abrogation of cell migration, invasion and adhesion. Signaling through alternate pathways, including integrin-mediated signaling, is insufficient to overcome inhibition caused by heterodimerization.
Paper: Agonist-induced CXCR4 and CB2 Heterodimerization Inhibits Gα13/RhoA-mediated Migration. Kisha A. Scarlett, et al. Mol Cancer Res. ;16(4):728-739. PMC5882517, FIGURE 7
Pathway figure: Agonist-induced CXCR4 and CB2 Heterodimerization Inhibits GA13/RhoA-mediated Migration
